Protumorigenic effects of TNFA in breast cancer
Preclinical and clinical aspects of TNF-α and its receptors TNFR1 and TNFR2 in breast cancer. Isela Martínez-Reza, et al. J Biomed Sci. 2017;24:90. PMC5713022, F1

Protumorigenic effects of TNF-α in breast cancer. a TNF-α promotes growth, migration and invasion of diverse breast cancer cell lines (4,5,21). b TNF-α stimulates the expression of miRNA-23b and miRNA-27b through the AKT/NF-κB signaling pathway, inhibiting Nischarin, a suppressor of tumor growth. TNF-α also stimulates the expression of MMP-9. All of this is associated with poor prognosis and cell invasion in HER2 and triple negative breast cancer cells (24, 29). c Blocking m/sTNF-α activity with the antibody infliximab directed against TNF-α receptor (TNFR) slows tumor growth, induces tumor regression and inhibits bone metastases in mice, highlighting TNF-α tumorigenic effects (23). d Chemotherapy-induced cognitive impairment might result from TNF-α inflammatory activity (57). e TNFα-activated mesenchimal stromal cells (MSCs) enhanced tumor metastasis via neutrophil recruitment (22)

Text mining of the figure suggests these Homo sapiens genes: TNF, TNFRSF1A, MMP9
